Relations of Homo sapiens LDHAL6A in Comparative Toxicogenomics Database, through Pathway Commons

LDHAL6A is affected by 4,4'-sulfonyldiphenol [PMID 31601247]; benzo[a]pyrene [PMID 27901495].